Regulated entity: NCSTN
Type: protein
Organism: Homo sapiens
Identifier: Q92542
Protein name: Nicastrin

Curated causal relations that act on it:
1. APH1A (Gamma-secretase subunit APH-1A) up-regulates NCSTN by binding.
  Evidence (PMID 12297508; Homo sapiens, brain): By using co-immunoprecipitation and nickel affinity pull-down approaches, we now show that mammalian aph-1 (maph-1), a conserved multipass membrane protein, physically associates with nicastrin and the heterodimers of the presenilin amino- and carboxyl-terminal fragments in human cell lines and in rat brain.
2. APH1B (Gamma-secretase subunit APH-1B) up-regulates NCSTN by binding.
  Evidence (PMID 12297508; Homo sapiens, brain): By using co-immunoprecipitation and nickel affinity pull-down approaches, we now show that mammalian aph-1 (maph-1), a conserved multipass membrane protein, physically associates with nicastrin and the heterodimers of the presenilin amino- and carboxyl-terminal fragments in human cell lines and in rat brain.These data indicate that maph-1 is probably a functional component of the gamma-secretase complex
3. SGK1 (Serine/threonine-protein kinase Sgk1) destabilizes NCSTN by phosphorylation at Ser437 (FLRARNIsGVVLADH).
  Evidence (PMID 22590650; Homo sapiens, HEK-293 cell): SGK1 directly bound to and phosphorylated NCT on Ser437, thereby promoting protein degradation.
4. SGK1 (Serine/threonine-protein kinase Sgk1) down-regulates the quantity of NCSTN by phosphorylation at Ser437 (FLRARNIsGVVLADH).
  Evidence (PMID 22590650; Homo sapiens): Furthermore, SGK1 directly bound to and phosphorylated Nicastrin on Ser437, thereby promoting protein degradation. We showed that SGK1 downregulates Nicastrin protein levels.